Bruton tyrosine kinase
Class: enzyme
Family: Tec family
Genes: human BTK; mouse Btk; rat Btk

Ligands:
1. Approved drug: acalabrutinib (inhibitor, inhibition, selective; pEC50 8.0; human)
2. Approved drug: acalabrutinib (inhibitor, inhibition, selective; pIC50 8.3; human; PMID 26641137)
3. Approved drug: ibrutinib (inhibitor, inhibition; pIC50 8.8; human; PMID 26641137)
4. Approved drug: ibrutinib (inhibitor, inhibition; pIC50 9.3; human; PMID 17154430)
5. Approved drug: orelabrutinib (inhibitor, inhibition; pIC50 8.4; human)
6. Approved drug: pirtobrutinib (inhibitor, inhibition; pIC50 8.1; human)
7. Approved drug: remibrutinib (inhibitor, inhibition; pIC50 9.0; human)
8. Approved drug: rilzabrutinib (inhibitor, inhibition; pIC50 8.8; human)
9. Approved drug: sunvozertinib (inhibitor, inhibition; pIC50 8.5; human)
10. Approved drug: tirabrutinib (inhibitor, inhibition, selective; pIC50 8.4; human)
11. Approved drug: tolebrutinib (inhibitor, inhibition; pIC50 7.7; human)
12. Approved drug: zanubrutinib (inhibitor, inhibition; pIC50 8.7; human)
13. BIIB068 (inhibitor, inhibition; pIC50 9.0; human; PMID 32696648)
14. BIIB068 (inhibitor, inhibition, selective; pKd 9.5; human; PMID 32696648)
15. BIIB129 (inhibitor, inhibition; pIC50 9.5; human; PMID 38712838)
16. BMS-986142 (inhibitor, inhibition, selective; pIC50 9.3; human; PMID 27583770)
17. BTK inhibitor 16 [PMID: 30122225] (inhibitor, inhibition, selective; pIC50 9.1; human; PMID 30122225)
18. CGI1746 (inhibitor, inhibition, selective; pIC50 8.7; human; PMID 21113169)
19. CGI560 (inhibitor, inhibition; pIC50 6.4; human; PMID 22394077)
20. CHMFL-BTK-11 (inhibitor, irreversible inhibition, selective; pIC50 7.6; human; PMID 28352114)
21. CNX-774 (inhibitor, inhibition; pIC50 9.0; human; PMID 22621397)
22. DD-03-171 (inhibitor, inhibition; pIC50 8.3; human; PMID 30545835)
23. GDC-0834 (inhibitor, inhibition; pIC50 8.2; human; PMID 25701252)
24. GFH647 (inhibitor, inhibition; pIC50 8.0; human)
25. GFH647 (inhibitor, inhibition; pIC50 7.9; human)
26. JNJ-64264681 (inhibitor, inhibition; pKi 7.3; human; PMID 36314537)
27. JNJ-64264681 (inhibitor, inhibition; pIC50 6.2; human; PMID 36314537)
28. LFM-A13 (inhibitor, inhibition; pIC50 4.8; human; PMID 10092645)
29. PRN694 (inhibitor, inhibition; pIC50 7.8; human; PMID 25593320)
30. PROTAC 23 [PMID: 38321747] (inhibitor, inhibition; pKi 6.8; human; PMID 38321747)
31. PROTAC 23 [PMID: 38321747] (inhibitor, inhibition; pIC50 6.5; human; PMID 38321747)
32. PTD10 (inhibitor, inhibition; pIC50 7.0; human)
33. RN486 (inhibitor, inhibition; pKd 9.5; human; PMID 22228807)
34. TAK-020 (inhibitor, inhibition; pIC50 8.7; human; PMID 34448571)
35. WZ4002 (inhibitor, inhibition; pKd 7.4; human; PMID 20033049)
36. ZYBT1 (inhibitor, irreversible inhibition, selective; pKi 7.8; human; PMID 32790160)
37. ZYBT1 (inhibitor, irreversible inhibition; pIC50 9.0; human; PMID 32790160)
38. abivertinib (inhibitor, inhibition; pIC50 9.4; human; PMID 27573423)
39. atuzabrutinib (inhibitor, inhibition; pIC50 8.7; human)
40. birelentinib (inhibitor, inhibition; pIC50 9.1; human)
41. branebrutinib (inhibitor, inhibition; pIC50 10.0; human)
42. cinsebrutinib (inhibitor, inhibition; pIC50 8.0; human)
43. compound 25 [PMID: 31260299] (inhibitor, inhibition, selective; pIC50 8.3; human; PMID 31260299)
44. compound 2c [PMID: 24900538] (inhibitor, inhibition; pIC50 8.5; human; PMID 24900538)
45. compound 31 [PMID: 24915291] (inhibitor, inhibition; pIC50 8.4; human; PMID 24915291)
46. compound 36 [PMID: 21958547] (inhibitor, inhibition, selective; pIC50 8.7; human; PMID 21958547)
47. compound 38 [PMID: 24915291] (inhibitor, inhibition; pIC50 8.4; human; PMID 24915291)
48. compound 4g [PMID: 30893553] (inhibitor, inhibition; pIC50 9.3; human; PMID 30893553)
49. compound 71 [WO2018191577A1] (inhibitor, inhibition; pIC50 9.0; human)
50. compound 9 [PMID: 26006010] (inhibitor, inhibition, selective; pIC50 8.7; human; PMID 26006010)
51. corubrutinib (inhibitor, inhibition; pIC50 9.3; human; PMID 34734694)
52. corubrutinib (inhibitor, inhibition; pKd 10.1; human; PMID 34734694)
53. elsubrutinib (inhibitor, inhibition; pIC50 7.0; human)
54. evobrutinib (inhibitor, inhibition; pIC50 7.0; human)
55. fenebrutinib (inhibitor, inhibition; human)
56. flixebrutinib (inhibitor, inhibition; pIC50 7.0; human)
57. luxeptinib (inhibitor, inhibition; pIC50 10.0; human)
58. midobrutinib (inhibitor, inhibition; pIC50 9.1; human)
59. milrebrutinib (inhibitor, inhibition; pIC50 9.1; human; PMID 34529443)
60. nemtabrutinib (inhibitor, inhibition; pIC50 8.6; human; PMID 30093506)
61. poseltinib (inhibitor, inhibition; pIC50 7.3; human)
62. sofnobrutinib (inhibitor, inhibition, selective; pIC50 9.4; human; PMID 30216722)
63. spebrutinib (inhibitor, inhibition; pIC50 9.3; human)
64. vecabrutinib (inhibitor, inhibition; pIC50 9.1; human)
65. omtebrutideg (binding; human; PROTAC degrader)
66. zelebrudomide (binding; pKd 7.7; human; PMID 38300987)